Pathway or functional system: CRISPR-Cas system
Organism: Bacteria and Archaea
Source: COG database 2024

Orthologous groups:
- Cas3: CRISPR-Cas type I system-associated endonuclease/helicase Cas3 (COG1203; category defense mechanisms)
- Csm5: CRISPR-Cas system type III CSM-effector complex subunit Csm5, RAMP superfamily Cas7 group (COG1332; category defense mechanisms)
- Cmr4: CRISPR-Cas system type III CMR-effector complex subunit Cmr4, RAMP superfamily Cas7 group (COG1336; category defense mechanisms; PDB 4WNZ)
- Csm3: CRISPR-Cas system type III CSM-effector complex subunit Csm3, RAMP superfamily Cas7 group (COG1337; category defense mechanisms; PDB 6IFN)
- Cas2: CRISPR/Cas system-associated endoribonuclease Cas2 (COG1343; category defense mechanisms; PDB 2I0X)
- Cas10: CRISPR/Cas system-associated protein Cas10, large subunit of type III CRISPR-Cas systems, contains HD superfamily nuclease domain (COG1353; category defense mechanisms; PDB 6IFN)
- Cmr1: CRISPR-Cas system type III CMR-effector complex subunit Cmr1, RAMP superfamily Cas7 group (COG1367; category defense mechanisms; PDB 4L6U)
- Csm2: CRISPR-Cas system type III CSM-effector complex small subunit Csm2 (COG1421; category defense mechanisms; PDB 5AN6)
- Cas4: CRISPR/Cas system-associated exonuclease Cas4, RecB family (COG1468; category defense mechanisms; PMID 29179671; PDB 4R5Q)
- Csx1: CRISPR/Cas system-associated protein Csx1, contains CARF domain (COG1517; category defense mechanisms; PDB 2I71)
- Cas1: CRISPR-Cas system-associated integrase Cas1 (COG1518; category defense mechanisms; PDB 2YZS)
- Csm4: CRISPR-Cas system type III CSM-effector complex subunit Csm4, RAMP superfamily Cas5 group (COG1567; category defense mechanisms; PDB 4QTS)
- Cas6: CRISPR/Cas system endoribonuclease Cas6, RAMP superfamily (COG1583; category defense mechanisms; PDB 5YI6)
- Cmr6: CRISPR/Cas system CMR subunit Cmr6, Cas7 group, RAMP superfamily (COG1604; category defense mechanisms; PDB 3X1L)
- Cas5: CRISPR/Cas system-associated protein Cas5, RAMP superfamily (COG1688; category defense mechanisms)
- Cmr3: CRISPR-Cas system type III CMR-effector complex subunit Cmr3, RAMP superfamily Cas5 group (COG1769; category defense mechanisms)
- Cas7: CRISPR-Cas system type I effector complex subunit Cas7,  RAMP superfamily (COG1857; category defense mechanisms; PDB 3PS0)
- Cas3: CRISPR/Cas system-associated endonuclease Cas3-HD (COG2254; category defense mechanisms; PDB 3S4L)
- Cmr5: CRISPR-Cas system type III CMR-effector complex small subunit Cmr5 (COG3337; category defense mechanisms; PDB 2OEB)
- Csa3: CRISPR-associated protein Csa3, CARF domain (COG3415; category defense mechanisms; PMID 21093452; PDB 2WTE)
- Cas9: CRISPR-Cas system type-II protein Cas9 (COG3513; category defense mechanisms; PDB 4OGC)
- Cas7: CRISPR-Cas system type I effector complex subunit Cas7,  RAMP superfamily (COG3649; category defense mechanisms)
- Csm6: CRISPR-Cas system-associated protein Csm6, contains CARF domain (COG4006; category defense mechanisms; PDB 3QYF)
- Cas4: CRISPR/Cas system-associated exonuclease Cas4, RecB family (COG4343; category defense mechanisms)
- Cas6a: CRISPR/Cas system endoribonuclease Cas6, RAMP superfamily (COG5551; category defense mechanisms)
- Cas10d: CRISPR-Cas system type I-D effector complex large subunit Cas10d/Csc3, contains HD superfamily nuclease domain (COG5930; category defense mechanisms)
- Cas12a: CRISPR-Cas system type-V protein Cas12a (COG5931; category defense mechanisms; PDB 5MGA)
- Cas3f: CRISPR-Cas type I-F system-associated endonuclease/helicase Cas3f, fused to Cas2 domain (COG5932; category defense mechanisms)
- Cas5f: CRISPR-Cas system type I-F effector complex subunit Cas5f/Csy2,  RAMP superfamily (COG5933; category defense mechanisms)
- Cas6e: CRISPR-Cas system endoribonuclease Cas6e, RAMP superfamily (COG5934; category defense mechanisms; PDB 5CD4_B)
- Cas6f: CRISPR-Cas system endoribonuclease Cas6f/Csy4, RAMP superfamily (COG5935; category defense mechanisms)
- Cas7f: CRISPR-Cas system type I-F effector complex subunit Cas7f/Csy3,  RAMP superfamily (COG5936; category defense mechanisms)
- Cas8a4: CRISPR-Cas system type I-A effector complex large subunit Cas8a4 (COG5937; category defense mechanisms)
- Cas8b1: CRISPR-Cas system type I-B effector complex large subunit Cas8b1 (COG5938; category defense mechanisms)
- Cas8b2: CRISPR-Cas system type I-B effector complex large subunit Cas8b2 (COG5939; category defense mechanisms)
- Cas8b3: CRISPR-Cas system type I-B effector complex large subunit Cas8b3 (COG5940; category defense mechanisms)
- Cas8c: CRISPR-Cas system type I-C effector complex large subunit Cas8c (COG5941; category defense mechanisms)
- Cas8e: CRISPR-Cas system type I-E effector complex large subunit Cas8e/Cse1 (COG5942; category defense mechanisms)
- Cas8f: CRISPR-Cas system type I-F effector complex large subunit Cas8f/Csy1 (COG5943; category defense mechanisms)
- Cas8g1: CRISPR-Cas system type I-G effector complex large subunit Cas8g1 (COG5944; category defense mechanisms)
- Csb1gr7: CRISPR-Cas system type I-G effector complex subunit Csb1/Cas7u, RAMP superfamily Cas7 group (COG5945; category defense mechanisms)
- Csb5gr5: CRISPR-Cas system type I-G effector complex subunit Csb5, RAMP superfamily Cas5 group (COG5946; category defense mechanisms)
- Csc1gr5: CRISPR-Cas system type I-D effector complex subunit Csc1, RAMP superfamily Cas5 group (COG5947; category defense mechanisms)
- Csc2gr7: CRISPR-Cas system type I-D effector complex subunit Csc2, RAMP superfamily Cas7 group (COG5948; category defense mechanisms)
- Cse2gr11: CRISPR-Cas system type I-E effector complex small subunit Cse2 (COG5949; category defense mechanisms)
- Csx10gr5: CRISPR-Cas system type II-D effector complex subunit Csx10, RAMP superfamily Cas5 group (COG5950; category defense mechanisms; PDB 8BMW_M)
- Cas10like: Cas10-like subunit of HRAMP, derivative of type III CRISPR-Cas system (COG5957; category defense mechanisms; PMID 34903162)
